Possible Homo sapiens genes, matched automatically to the figure's text: CD226, TIGIT, CD96, PVRIG, PVR, IL10, IL12A, IL12B, NECTIN3, NECTIN2, NECTIN1

Caption: T cell immunoglobulin and ITIM domain (TIGIT) signaling pathway and mechanism of action. TIGIT, DNAM-1, CD96, and CD112R are mainly expressed on NK cells and T cells, including Tregs. Their ligands CD155, CD111, CD112, and CD113 are expressed on cancer cells and antigen-presenting cells such as DCs. Upon ligand binding, TIGIT and CD112R deliver negative signals (red arrows) to cells through their cytoplasmic regions, thereby either directly inactivating immune cell effector functions, or indirectly through Treg-mediated suppression. CD155 also delivers an inhibitory signal to cells when bound, resulting in another cell-extrinsic mechanism of immune suppression through increased anti-inflammatory and decreased pro-inflammatory cytokine secretion. DNAM-1 delivers a positive signal to cells when bound to CD155 or CD112 (green arrows), thus promoting anti-tumor immunity. However, this interaction is often outcompeted by TIGIT and CD112R which bind these ligands with higher affinity. CD96 has an inhibitory role in mice by negatively controlling NK cell cytokine responses []. However, the role of CD96 in humans remains ambiguous with both activating and inhibitory functions (orange arrows) having been reported []. Created with BioRender.com.
Paper: Recent Advances of Immune Checkpoint Inhibition and Potential for (Combined) TIGIT Blockade as a New Strategy for Malignant Pleural Mesothelioma. Sophie Rovers, et al. Biomedicines. 2022 Mar;10(3):673. PMC8945074, F1
Pathway figure: Recent Advances of Immune Checkpoint Inhibition and Potential for (Combined) TIGIT Blockade as a New Strategy for Malignant Pleural Mesothelioma
